Curated chemical-gene interactions, Comparative Toxicogenomics Database
Organism: Pagrus major

Interactions in context:
- GSTA1 protein results in increased glutathionylation of the compound (PMID 15946636)

Compound: 1,2-dichloro-4-nitrobenzene (MeSH C028328)
